SUA5 (SGD:S000003137)
GO-CAM causal activity model. Organism: Saccharomyces cerevisiae S288C.

Annotated activities:
- SUA5 has L-threonylcarbamoyladenylate synthase activity [PMID 23620299]
- SUA5 acts in tRNA threonylcarbamoyladenosine modification [PMID 21183954, PMID 23620299]
- SUA5 acts in regulation of translational fidelity [PMID 19884342]
- SUA5 acts in telomere maintenance [PMID 19369944]
- SUA5 has single-stranded telomeric DNA binding [PMID 19369944]
Other statements:
- SUA5 (located in cytoplasm) [PMID 14562095]
- SUA5 (located in cytosol) [PMID 26928762]
- SUA5 (located in mitochondrion) [PMID 25038083]